GAB1 (Homo sapiens): relations recorded in PhosphoSitePlus

GAB1 has its phosphorylation controlled by EGFR [PMID 9658397, 9890893, 10978177, 11323411, 11779868, 15574420 and 61 more]; FER [PMID 9658397, 9890893, 10978177, 11323411, 11779868, 15574420 and 29 more]; INSR [PMID 9658397, 9890893, 10978177, 11323411, 11779868, 15574420 and 58 more]; MAPK1 [PMID 11445578, 15379552]; SRC [PMID 9658397, 9890893, 10428027, 10978177, 11323411, 11779868 and 50 more].
GAB1 has its state changed by EGFR [PMID 1374684, 1381348, 2466336, 2833705, 7543144, 7624799 and 183 more]; SRC [PMID 1374684, 1381348, 1652056, 2466336, 2833705, 7543144 and 202 more].